Curated chemical-gene interactions, Comparative Toxicogenomics Database
Organism: Homo sapiens

Effects on cell and tissue processes:
- [epigallocatechin gallate affects regulation of cellular metabolic process] which results in decreased abundance of the compound, in HT29 Cells (PMID 32512070)

Compound: UDP-galacturonic acid (MeSH C050306)
